Pathway figure: Schematic summary of the P signalling and homeostasis pathway in plants
Paper: Phosphate acquisition efficiency in wheat is related to root:shoot ratio, strigolactone levels, and PHO2 regulation. Pedro M de Souza Campos, et al. J Exp Bot. 2019 Oct 15;70(20):5631-5642. PMC6812720, F1
Text mining of the figure suggests these Homo sapiens genes: MAVS, PLEKHB1, SLC15A4

Caption: Schematic summary of the P signalling and homeostasis pathway in plants. Upon Pi deficiency, expression of the miRNA miR399 is induced in the shoot. miR399 moves downwards, inactivating PHO2 in the roots. Regulation of PHO2 prevents the degradation of the Pi transporters PHO1 and PHT1, which increase Pi uptake and translocation. Pi deficiency also induces the expression of IPS1, which binds miR399, modulating this response. Based on . (This figure is available in colour at JXB online.)
